RQC2 (SGD:S000005930)
Organism: Saccharomyces cerevisiae S288C
Type: Gene Ontology causal activity model

Annotated activities:
- RQC2 has mRNA binding [PMID 23222640]
- RQC2 acts in ribosome-associated ubiquitin-dependent protein catabolic process [PMID 23479637]
- RQC2 acts in peptide biosynthetic process [PMID 25554787]
- RQC2 acts in rescue of stalled cytosolic ribosome [PMID 26943317]
- RQC2 has ribosomal large subunit binding [PMID 25554787]
- RQC2 has tRNA binding [PMID 25554787]
Other statements:
- RQC2 (located in cytoplasm) [PMID 14562095]
- RQC2 (located in cytoplasmic stress granule) [PMID 23222640]
- RQC2 (located in cytoplasmic stress granule) [PMID 26777405]
- RQC2 (part of RQC complex) [PMID 23479637]